Pathway: N(7)-methylguanine-tRNA biosynthesis
Organism: Aspergillus terreus (strain NIH 2624 / FGSC A1156)

Class: tRNA modification

Member: tRNA (guanine-N(7)-)-methyltransferase, gene trm8, UniProt Q0CT71, EC 2.1.1.33
  guanosine(46) in tRNA + S-adenosyl-L-methionine = N(7)-methylguanosine(46) in tRNA + S-adenosyl-L-homocysteine [RHEA:42708]
  Location: Nucleus
  Evidence for the pathway: by sequence model
